Caption: Ingenuity Pathway Analysis identification of the enriched canonical pathways A) Production of ROS/RNS, B) Toll-like receptor signaling, and C) NF-κB signaling. Red, grey, and green nodes represent proteins within the pathway that were detected at <10%, 10-30%, and >30% CV, respectively.
Paper: Improved methodology for sensitive and rapid quantitative proteomic analysis of adult-derived mouse microglia: application to a novel in vitro mouse microglial cell model. Jennifer Guergues, et al. Proteomics. ;19(11):e1800469-e1800469. PMC7004412, F3
Pathway figure: Improved methodology for sensitive and rapid quantitative proteomic analysis of adult-derived mouse microglia: application to a novel in vitro mouse microglial cell model
